A KEGG ortholog group

Functional classification
  KEGG Orthology (KO) > Brite Hierarchies > Protein families: genetic information processing > Ubiquitin system
  Enzymes > 2. Transferases > 2.3  Acyltransferases > 2.3.2  Aminoacyltransferases > 2.3.2.27  RING-type E3 ubiquitin transferase
  Ubiquitin system > Ubiquitin ligases (E3) > Single Ring-finger type E3 > March proteins

Name of this ortholog: E3 ubiquitin-protein ligase MARCH7
KEGG ortholog K10662
Symbol: MARCH7, AXOT
EC: 2.3.2.27

Genes in model organisms
  Homo sapiens (human): MARCHF7
  Mus musculus (house mouse): Marchf7
  Rattus norvegicus (rat): Marchf7
  Danio rerio (zebrafish): marchf7

References
  Flierman D et al. E2-25K mediates US11-triggered retro-translocation of MHC class I heavy chains in a permeabilized cell system. Proc Natl Acad Sci U S A 103:11589-94 (2006) doi:10.1073/pnas.0605215103
